Adenosine
Canis lupus familiaris, Comparative Toxicogenomics Database, MeSH D000241

Effects on cell and tissue processes:
- Adenosine inhibits the reaction [favipiravir results in increased negative regulation of viral process], in Madin Darby Canine Kidney Cells (PMID 15728892)
- Adenosine inhibits the reaction [Ribavirin results in increased negative regulation of viral process], in Madin Darby Canine Kidney Cells (PMID 15728892)
- [Adenosine co-treated with [methylatropine co-treated with Propranolol]] results in decreased regulation of blood pressure, in Arteries (PMID 3929624)
- Adenosine results in decreased regulation of blood pressure, in Arteries (PMID 3929624)
- Adenosine results in decreased regulation of blood pressure, in Blood Vessels (PMID 230983)
- Theophylline inhibits the reaction [Adenosine results in decreased regulation of blood pressure], in Blood Vessels (PMID 230983)
- [Adenosine co-treated with [methylatropine co-treated with Propranolol]] results in decreased regulation of heart rate, in Heart (PMID 3929624)
- Adenosine results in decreased regulation of heart rate, in Heart (PMID 230983)
- Adenosine results in increased regulation of heart rate, in Heart (PMID 3929624)
- Theophylline inhibits the reaction [Adenosine results in decreased regulation of heart rate], in Heart (PMID 230983)
- Adenosine results in increased vasodilation, in Coronary Vessels (PMID 12427424, 2841874)
- Adenosine results in increased vasodilation, in Coronary Vessels, Microvessels (PMID 2805245)
- Adenosine results in increased vasodilation, in Muscles, Blood Vessels (PMID 7377365)
- Adenosine results in increased vasodilation, in Coronary Vessels, Arteries (PMID 9369346)
- Aminophylline inhibits the reaction [Adenosine results in increased vasodilation], in Coronary Vessels, Arteries (PMID 9369346)
- Clonidine inhibits the reaction [Adenosine results in increased vasodilation], in Coronary Vessels (PMID 2841874)
- Clonidine promotes the reaction [Adenosine results in increased vasodilation], in Coronary Vessels (PMID 2841874)
- Dipyridamole promotes the reaction [Adenosine results in increased vasodilation], in Muscles, Blood Vessels (PMID 7377365)
- [Norepinephrine co-treated with Prazosin] inhibits the reaction [Adenosine results in increased vasodilation], in Coronary Vessels (PMID 2841874)
- [Norepinephrine co-treated with Prazosin] promotes the reaction [Adenosine results in increased vasodilation], in Coronary Vessels (PMID 2841874)
- Theophylline inhibits the reaction [Adenosine results in increased vasodilation], in Muscles, Blood Vessels (PMID 7377365)
- Verapamil inhibits the reaction [Adenosine results in increased vasodilation], in Coronary Vessels (PMID 12427424)
- Yohimbine inhibits the reaction [Adenosine results in increased vasodilation], in Coronary Vessels (PMID 2841874)
- Yohimbine promotes the reaction [Adenosine results in increased vasodilation], in Coronary Vessels (PMID 2841874)
